MNXR206699: reaction in the MetaNetX namespace

Reaction: NADH + (6R,8Z)-6-Hydroxy-3-oxotetradecenoic acid = 3(S),6(R)-dihydroxy-tetradec-8Z-enoate + NAD(+)
Mass and charge balanced.
Compounds:
- NADH (MNXM10; chebi:57945), C21H27N7O14P2, charge -2, SMILES NC(=O)C1=CN([C@@H]2O[C@H](COP(=O)([O-])OP(=O)([O-])OC[C@H]3O[C@@H](N4C=NC5=C4N=CN=C5N)[C@H](O)[C@@H]3O)[C@@H](O)[C@H]2O)C=CC1
- (6R,8Z)-6-Hydroxy-3-oxotetradecenoic acid (MNXM728935; chebi:169032), C14H24O4, charge 0, SMILES CCCCC/C=C\C[C@H](O)CCC(=O)CC(=O)O
- 3(S),6(R)-dihydroxy-tetradec-8Z-enoate (MNXM1560373; vmhM:CE5305), C14H25O4, charge -1, SMILES CCCCC/C=C\C[C@H](O)CCC(O)CC(=O)[O-]
- NAD(+) (MNXM8; chebi:57540), C21H26N7O14P2, charge -1, SMILES NC(=O)C1=CC=C[N+]([C@@H]2O[C@H](COP(=O)([O-])OP(=O)([O-])OC[C@H]3O[C@@H](N4C=NC5=C4N=CN=C5N)[C@H](O)[C@@H]3O)[C@@H](O)[C@H]2O)=C1

The same reaction in each source database:
- VMH RE3393M: Nicotinamide adenine dinucleotide + 3(S),6(R)-dihydroxy-tetradec-8Z-enoate => h + Nicotinamide adenine dinucleotide - reduced + 3-oxo-6(R)-hydroxy-tetradec-8-cis-enoate
